A KEGG ortholog group

[Reactions catalysed]
- sn-Glycerol 3-phosphate + H2O <=> Glycerol + Orthophosphate (R00841)

[Pathways]
- Glycerolipid metabolism (map00561)
- Metabolic pathways (map01100)
- Biosynthesis of secondary metabolites (map01110)

[Functional classification]
- Enzymes > 3. Hydrolases > 3.1  Acting on ester bonds > 3.1.3  Phosphoric-monoester hydrolases > 3.1.3.21  glycerol-1-phosphatase

Name of this ortholog: (DL)-glycerol-3-phosphatase
KEGG ortholog K24189
Symbol: GPP
EC: 3.1.3.21

[Genes in model organisms]
- Arabidopsis thaliana (thale cress): GPP1, GS1
- Oryza sativa japonica (Japanese rice): 4345048

[Cross-references]
- GO: 0000121

[References]
- Caparros-Martin JA et al. Arabidopsis thaliana AtGppl and AtGpp2: two novel low molecular weight phosphatases involved in plant glycerol metabolism. Plant Mol Biol 63:505-17 (2007) doi:10.1007/s11103-006-9104-0
